Glycosyltransferase complexes in the O-glycosylation pathway
Functional Organization of Golgi N- and O-Glycosylation Pathways Involves pH-dependent Complex Formation That Is Impaired in Cancer Cells. Antti Hassinen, et al. J Biol Chem. 2011 Nov 4;286(44):38329-38340. PMC3207439, FIGURE 2

Glycosyltransferase complexes in the O-glycosylation pathway. Schematic representation of the mucin-type core O-glycan structures and the enzymes involved (for enzyme names, see supplemental Table S1 and the KEGG pathway database). Enzyme names are given along their respective reaction paths. A, FRET measurements of the homomeric interactions were done as described in the legend to . All of the values are represented as percentages of FRET+ COS7 cells (mean ± S.D. from three independent measurements). B, heteromeric interactions. FRET measurements were done as described in the legend to . Localization data of all tested O-glycosyltransferases are shown in supplemental Fig. S5.
